ZNF529 (zinc finger protein 529)
Homo sapiens, CollecTRI2

Regulator class: DNA-binding transcription factor
Content: signed links from curated resources and from text mining of abstracts (ExTRI2); counts in brackets are statements of an increase or a decrease

Repressed targets (1):
- LDLR (low density lipoprotein receptor): ExTRI2; PMID 33339817
